Pantothenate and CoA biosynthesis (pathway)

ModelSEED model template for microbial. Each reaction is followed by the functional roles that bring it into a model.

CO2 + ALCTT <=> 2 Pyruvate + H+ (rxn00003; conditional)
  requires: acetolactate synthase (EC 2.2.1.6)
NADPH + H+ + ALCTT <=> NADP + 2,3-Dihydroxy-isovalerate (rxn02186; conditional)
  requires: Ketol-acid reductoisomerase (EC 1.1.1.86) OR ketol-acid reductoisomerase (EC 1.1.1.86)
2,3-Dihydroxy-isovalerate => H2O + 3-Methyl-2-oxobutanoate (rxn00898; conditional)
  requires: Dihydroxy-acid dehydratase (EC 4.2.1.9)
H2O + 3-Methyl-2-oxobutanoate + 5-10-Methylenetetrahydrofolate <=> Tetrahydrofolate + 2-Dehydropantoate (rxn00912; conditional)
  requires: 3-methyl-2-oxobutanoate hydroxymethyltransferase (EC 2.1.2.11)
NADP + Pantoate <=> NADPH + H+ + 2-Dehydropantoate (rxn01790; conditional)
  requires: Ketol-acid reductoisomerase (EC 1.1.1.86) OR 2-dehydropantoate 2-reductase (EC 1.1.1.169)
H+ + N-Pantothenoylcysteine <=> CO2 + Pantetheine (rxn02129; conditional)
ATP + Pantetheine <=> ADP + H+ + Phosphopantetheine (rxn02128; conditional)
  requires: pantothenate kinase (EC 2.7.1.33) OR pantetheine kinase (EC 2.7.1.34)
ATP + H+ + Phosphopantetheine <=> PPi + Dephospho-CoA (rxn02175; conditional)
  requires: Phosphopantetheine adenylyltransferase, type II eukaryotic (EC 2.7.7.3) OR Phosphopantetheine adenylyltransferase (EC 2.7.7.3)
ATP + Dephospho-CoA => ADP + CoA + H+ (rxn00100; conditional)
  requires: Dephospho-CoA kinase (EC 2.7.1.24) OR Dephospho-CoA kinase archaeal, predicted (EC 2.7.1.24)
ATP + N-Pantothenoylcysteine <=> ADP + H+ + (R)-4'-Phosphopantothenoyl-L-cysteine (rxn03047; conditional)
  requires: pantothenate kinase (EC 2.7.1.33)
H+ + (R)-4'-Phosphopantothenoyl-L-cysteine => CO2 + Phosphopantetheine (rxn02341; conditional)
  requires: Phosphopantothenoylcysteine synthetase (EC 6.3.2.5) AND Phosphopantothenoylcysteine decarboxylase (EC 4.1.1.36)
H2O + ACP => 2 H+ + Phosphopantetheine + apo-ACP (rxn06022; conditional)
  requires: Acyl carrier protein phosphodiesterase (EC 3.1.4.14)
CoA + apo-ACP <=> Adenosine 3-5-bisphosphate + ACP (rxn06023; conditional)
  requires: Holo-[acyl-carrier protein] synthase (EC 2.7.8.7) OR Holo-[acyl-carrier protein] synthase, alternative (EC 2.7.8.7)
NAD + (R)-3,3-Dimethylmalate <=> NADH + CO2 + 3-Methyl-2-oxobutanoate (rxn00900; conditional)
  requires: dimethylmalate dehydrogenase (EC 1.1.1.84)
NAD + Pantoate <=> NADH + H+ + (R)-4-Dehydropantoate (rxn01789; conditional)
  requires: pantoate 4-dehydrogenase (EC 1.1.1.106)
H2O + NAD + (R)-4-Dehydropantoate <=> NADH + 2 H+ + (R)-3,3-Dimethylmalate (rxn02289; conditional)
H2O + PAN <=> beta-Alanine + Pantoate (rxn01792; conditional)
ATP + Pantoate => ADP + H+ + (R)-4-Phosphopantoate (rxn16217; conditional)
ATP + beta-Alanine + (R)-4-Phosphopantoate => PPi + AMP + H+ + 4-phosphopantothenate (rxn16218; conditional)
CTP + L-Cysteine + 4-phosphopantothenate => PPi + CMP + H+ + (R)-4'-Phosphopantothenoyl-L-cysteine (rxn09177; conditional)
  requires: Phosphopantothenoylcysteine synthetase (EC 6.3.2.5)
H2O + Pantetheine <=> PAN + Cysteamine (rxn02130; conditional)
ATP + PAN <=> ADP + H+ + 4-phosphopantothenate (rxn12510; conditional)
  requires: Pantothenate kinase type III, CoaX-like (EC 2.7.1.33) OR Pantoate kinase, archaeal (EC 2.7.1.-) OR Pantothenate kinase type II, eukaryotic (EC 2.7.1.33) OR Pantothenate kinase (EC 2.7.1.33) OR pantothenate kinase (EC 2.7.1.33)
ATP + L-Cysteine + 4-phosphopantothenate => PPi + AMP + H+ + (R)-4'-Phosphopantothenoyl-L-cysteine (rxn12512; conditional)
  requires: Phosphopantothenoylcysteine synthetase (EC 6.3.2.5)
H2O + Dephospho-CoA <=> AMP + 2 H+ + Phosphopantetheine (rxn02176; conditional)